Pathway figure: Activation of Nrf2-mediated ARE pathway by phytochemicals
Paper: Hormetic Dietary Phytochemicals. Tae Gen Son, et al. Neuromolecular Med. ;10(4):236-246. PMC2635914, F3
Candidate Homo sapiens genes, from OCR of the figure and alias matching: PRKCA, PRKD3, PIK3CG, MAPK12, PIK3R6, MAPK11, MAPK13, PRKCB, PRKCZ, MAPK14, MAPK3, MAPK8, PIK3R3, PRKCQ, MAPK10, PIK3CD, PRKCH, PIK3R4, KEAP1, PIK3CB, PRKCG, PRKCI, PIK3R5, MAPK1, PIK3CA, PRKCE, PRKCD, MAPK9

Caption: Model of activation of Nrf2-mediated ARE pathway by phytochemicals. Phytochemicals may act directly on the Nrf2-Keap1 complex, or alternatively on upstream kinases such as PI3K, p38, ERK, PKC, JNK, causing the release of Nrf2 from the inhibitory complex. Additionally, certain phytochemicals may act at the level of the proteasome to inhibit proteolytic degradation of Nrf2 and prolong its half-life. Activated Nrf2 translocates into the nucleus where it interacts with small MAF family proteins bound to the antioxidant response element (ARE), allowing transcription of target genes including those including antioxidant and phase II enzymes.
